Class: enzyme

Ligands:
GC-376 (inhibitor, inhibition; pIC50 7.1; human; PMID 34414360)
UAWJ9-36-3 (inhibitor, inhibition; pIC50 4.7; human; PMID 34414360)
calpeptin (inhibitor, inhibition; pIC50 8.3; human)
compound 4b [PMID: 20690647] (inhibitor, inhibition; pKi 7.6; pig; PMID 20690647)
mercaptoacrylate inhibitor of [this target] (inhibitor, inhibition; pIC50 8.2; pig)
mitucapistat (inhibitor, inhibition, selective; pIC50 6.8; human; PMID 15921914)

Target: calpain 1
Family: C2: Calpain
Genes: human CAPN1; mouse Capn1; rat Capn1